SGC-CK1γ-1
Type: synthetic organic

Targets:
- casein kinase 1 gamma 1 [CSNK1G1] (inhibitor, inhibition; pIC50 6.7; human; PMID 41587072)
- casein kinase 1 gamma 1 [CSNK1G1] (inhibitor, inhibition; pIC50 7.6; human; PMID 41587072)
- casein kinase 1 gamma 2 [CSNK1G2] (inhibitor, inhibition; pIC50 6.7; human; PMID 41587072)
- casein kinase 1 gamma 2 [CSNK1G2] (inhibitor, inhibition; pIC50 8.1; human; PMID 41587072)
- casein kinase 1 gamma 3 [CSNK1G3] (inhibitor, inhibition; pIC50 6.6; human; PMID 41587072)
- casein kinase 1 gamma 3 [CSNK1G3] (inhibitor, inhibition; pIC50 6.0; human; PMID 41587072)